Organisms with evidence: Eggerthella lenta DSM 2243, [Clostridium] scindens ATCC 35704, Eggerthella sp. CAG:298
Source: MetaCyc
The source copy stores no step order; order and directions below are inferred from shared metabolites.

Steps:
1. deoxycholate + NAD+ <=> 3-dehydrodeoxycholate + NADH + H+ (EC 1.1.1.52)
   enzyme: deoxycholate 3α-dehydrogenase [Eggerthella lenta DSM 2243], encoded by Elen_0690
   enzyme: 3-dehydrodeoxycholate reductase [[Clostridium] scindens ATCC 35704], encoded by baiO (B0NAQ3)
   enzyme: 3-dehydrodeoxycholate reductase [Eggerthella sp. CAG:298], encoded by BN592_00769 (R7B6R4)
2. 3-dehydrodeoxycholate + NADH + H+ <=> isodeoxycholate + NAD+ (EC 1.1.1.391)
   enzyme: 3-oxo-deoxycholate 3β-dehydrogenase [Eggerthella lenta DSM 2243], encoded by Elen_0198
   enzyme: 3-oxo-deoxycholate 3beta-dehydrogenase [Eggerthella sp. CAG:298], encoded by BN592_00768 (R7AF73)
3. lithocholate + NAD+ <=> 3-dehydrolithocholate + NADH + H+ (EC 1.1.1.52)
   enzyme: lithocholate 3α-dehydrogenase [Eggerthella lenta DSM 2243], encoded by Elen_0690
   enzyme: 3-dehydrolithocholate reductase [[Clostridium] scindens ATCC 35704], encoded by baiO (B0NAQ3)
4. 3-dehydrolithocholate + NADH + H+ => isolithocholate + NAD+ (EC 1.1.1.391)
   enzyme: 3-oxo-lithocholate 3β-dehydrogenase [Eggerthella lenta DSM 2243], encoded by Elen_0198

Genes (5): Elen_0690, baiO, BN592_00769, Elen_0198, BN592_00768

Pathway name: iso-bile acids biosynthesis I

Identifier: PWY-7755
Pathway class: Iso-bile Acid Biosynthesis
Expected taxonomic range: Bacteria
